Pathway: L-valine biosynthesis
Organism: Anaeromyxobacter sp. (strain Fw109-5)

Class: Amino-acid biosynthesis

Sub-pathway: L-valine from pyruvate
Step 3 of 4: Dihydroxy-acid dehydratase, gene ilvD (Anae109_4269), UniProt A7HIA1, EC 4.2.1.9
  (2R)-2,3-dihydroxy-3-methylbutanoate => 3-methyl-2-oxobutanoate + H2O [RHEA:24809]
  (2R,3R)-2,3-dihydroxy-3-methylpentanoate => (S)-3-methyl-2-oxopentanoate + H2O [RHEA:27694]
  Cofactors: [2Fe-2S] cluster, Mg(2+)
  Function: Functions in the biosynthesis of branched-chain amino acids. Catalyzes the dehydration of (2R,3R)-2,3-dihydroxy-3-methylpentanoate (2,3-dihydroxy-3-methylvalerate) into 2-oxo-3-methylpentanoate (2-oxo-3-methylvalerate) and of (2R)-2,3-dihydroxy-3-methylbutanoate (2,3-dihydroxyisovalerate) into 2-oxo-3-methylbutanoate (2-oxoisovalerate), the penultimate precursor to L-isoleucine and L-valine, respectively.
  Evidence for the pathway: by sequence model
